Pathway figure: IFN-I signaling on lipid metabolic pathway
Paper: The diverse interaction of metabolism, immune response, and viral pathogens. Toshio Kanno, et al. Front Immunol. 2025;16(NA). PMC12339340, F2
Possible Homo sapiens genes, matched automatically to the figure's text: IFNAR2, IFNAR1, IRF3, JAK1, TYK2, IRF1, STAT1, IRF4, CH25H, CD36, FABP4, SLC2A4, PPARG, FASN, DIO2, CIDEA, UCP1, PRDM16, CPT2, CIDEC, PPARA

Caption: Effects of IFN-I signaling on lipid metabolic pathway. IFN-I signaling regulates lipid metabolic pathway via multiple members of the interferon regulatory factor (IRF) family. IRF3, a key regulator of IFN-I production, negatively regulates the expression of PPARγ and associated lipogenic genes, including, Acaca, Fabp4, Fas, Plin1, and its deficiency enhances adipocyte differentiation and lipid accumulation. Other IFN-I-inducible IRFs, such as IRF4, also modulate lipid metabolism genes related to thermogenesis and fatty acid oxidation (FAO). IRF1 also negatively contributes the transcription of adipogenesis genes as well as IRF3. Together, these findings suggest that IFN-I signaling governs lipid metabolism via diverse IRF-dependent transcriptional pathways
